Pathway: dTTP biosynthesis
Organism: Rhizobium rhizogenes (strain K84 / ATCC BAA-868) (Agrobacterium radiobacter)

Class: Pyrimidine metabolism

Member: Thymidylate synthase, gene thyA (Arad_2934), UniProt B9JH03, EC 2.1.1.45
  dUMP + (6R)-5,10-methylene-5,6,7,8-tetrahydrofolate = 7,8-dihydrofolate + dTMP [RHEA:12104]
  Location: Cytoplasm
  Function: Catalyzes the reductive methylation of 2'-deoxyuridine-5'-monophosphate (dUMP) to 2'-deoxythymidine-5'-monophosphate (dTMP) while utilizing 5,10-methylenetetrahydrofolate (mTHF) as the methyl donor and reductant in the reaction, yielding dihydrofolate (DHF) as a by-product. This enzymatic reaction provides an intracellular de novo source of dTMP, an essential precursor for DNA biosynthesis.
  Evidence for the pathway: by sequence model
